N-Methylscopolamine
Mus musculus, Comparative Toxicogenomics Database, MeSH D019832

Effects on cell and tissue processes:
- N-Methylscopolamine results in increased regulation of heart rate, in Heart (PMID 21356261)
